Thomas2014 - The effect of aspirin resistance on platelet metabolism (constraint-based modelling) (BioModels MODEL1401290000): Tetrahydrobiopterin
Organism: an unnamed organism
2 reactions and 1 gene.

reaction | equation | compartment | EC | gene rule | PMID
THBPT4ACAMDASE: Tetrahydrobiopterin-4a-carbinolamine dehydratase | Tetrahydrobiopterin-4a-carbinolamine cytosol -> H2O cytosol + 6,7-Dihydrobiopterin cytosol | cytosol | - | 5092 | -
DHPR2: 6,7-dihydropteridine reduction | 5-Methyltetrahydrofolate cytosol + 6,7-Dihydrobiopterin cytosol -> 5,10-Methylenetetrahydrofolate cytosol + H+ cytosol + Tetrahydrobiopterin cytosol | cytosol | - | - | -